Photorespiration in Oryza sativa subsp. japonica (Rice)

Class: Photosynthesis

Sub-pathway: glycine from 2-phosphoglycolate
Step 2 of 3: Glycolate oxidase 1, gene GLO1 (Os03g0786100), UniProt Q10CE4, EC 1.1.3.15
  glycolate + O2 => glyoxylate + H2O2 [RHEA:25311] PMID:16595582
  Cofactors: FMN
  Regulation: Competitively inhibited by oxalate.
  Location: Peroxisome
  Function: Catalyzes the oxidation of glycolate to glyoxylate, with a reduction of O2 to H2O2 (PubMed:16595582). Is a key enzyme in photorespiration in plants (By similarity). To a lesser extent, is also able to oxidize glyoxylate to oxalate in vitro (PubMed:16595582). Can exert a strong regulation over photosynthesis, possibly through a feed-back inhibition on Rubisco activase (PubMed:19264754). Does not seem to play a role in oxalate accumulation (PubMed:16595582).
  Evidence for the pathway: by similarity
Step 2 of 3: Glycolate oxidase 2, gene GLO2 (Os04g0623600), UniProt Q7XPR4, EC 1.1.3.15
  glycolate + O2 => glyoxylate + H2O2 [RHEA:25311]
  Cofactors: FMN
  Location: Peroxisome
  Function: Catalyzes the oxidation of glycolate to glyoxylate, with a reduction of O2 to H2O2. Is a key enzyme in photorespiration in green plants.
  Evidence for the pathway: by similarity
Step 2 of 3: Glycolate oxidase 3, gene GLO3 (Os04g0623500), UniProt Q7FAS1, EC 1.1.3.15
  glycolate + O2 => glyoxylate + H2O2 [RHEA:25311]
  Cofactors: FMN
  Location: Peroxisome
  Function: Catalyzes the oxidation of glycolate to glyoxylate, with a reduction of O2 to H2O2. Is a key enzyme in photorespiration in green plants.
  Evidence for the pathway: by similarity
Step 2 of 3: Glycolate oxidase 5, gene GLO5 (Os07g0152900), UniProt Q6YT73, EC 1.1.3.15
  glycolate + O2 => glyoxylate + H2O2 [RHEA:25311]
  Cofactors: FMN
  Location: Peroxisome
  Evidence for the pathway: by similarity
